Triazoxide: biotransformation pathway (enviPath, EAWAG-SOIL)

The environmental fate of triazoxide was investigated in laboratory studies using [14Cphenyl]- labelled test substance. Four different soil types were treated at an exaggerated dose and incubated at ca. 20°C under aerobic conditions. One major metabolite (>10% AR) was detected in aerobic conditions; identified as triazoxide-desoxy (M01) which peaked at 12.8% AR after 30 days in silt soil. A second metabolite which was identified as triazoxide-amino (M02), occurred at >4.9% AR in the 4 soils tested and at a peak of 9% AR (10.2% AR in a single replicate) in sand after 3 days. Unidentified degradates were <5.1% AR: Mineralisation to CO2 was low, accounting for <4.5% AR at any sampling interval. Unextracted residues represented a maximum of between 26.7- 29.8% AR in the 4 soils tested with the peak of 29.8% AR occurring in sandy loam after 120 days. The notifier proposed two routes of degradation in soil for triazoxide under aerobic conditions; de-oxygenation of the N-oxide to form the benzotriazine triazoxide-desoxy (M01) and cleavage of the imidazole ring resulting in the amine derivative triazoxideamino (M02).